CASP4: pathway-derived functional interactions
Reactome functional interaction network. Organism: Homo sapiens.

- CASP4 acts on [activation] CASP1.
- CASP4 acts on [catalysis] GSDMD.
- CASP4 is acted on by [expression control] STAT3.
- CASP4 is inhibited by (-) [inhibition] CASP3.